Nucleic acid sensors inducing type I and type III interferons
Regulation of signaling mediated by nucleic acid sensors for innate interferon-mediated responses during viral infection. Akinori Takaoka, et al. Int Immunol. 2019 Aug;31(8):477-488. PMC7110195, F1

Nucleic acid sensors inducing type I and type III interferons. During viral infection, virus-derived nucleic acids (RNA and DNA) are mainly targeted by host nucleic acid sensors triggering the gene expression of type I and III interferons to induce anti-viral activities. As RNA sensors, TLR3 and TLR7/TLR8 sense viral RNAs on the endosomal or lysosomal membrane. RIG-I and MDA5 are ubiquitously expressed and recognize viral RNAs in the cytoplasmic space. Other RNA helicases DDX1, DDX21 and DHX36 form an RNA sensor complex in mDCs. The Nod-like receptor (NLR) NOD2 also detects the RSV-derived ssRNA genome to activate the MAVS/IPS-1 pathway. In the cases of DNA sensing, TLR9 detects DNA containing the unmethylated CpG motif. DAI (DLM-1/ZBP1) interacts with dsDNA and activates TBK1 and IRF-3 as a cytoplasmic DNA sensor. Cytoplasmic AT-rich dsDNA (B-DNA) is transcribed by host RNA polymerase III (RNA pol III) into 5′-triphosphate RNA (3pRNA), which becomes a RIG-I ligand. DHX36 and DHX9 intracellularly sense CpG class A and B, respectively, in mDCs. DNA-stimulated DDX41 and the ALR IFI16 interact with their adaptor protein STING. STING itself also serves as a sensor of CDNs such as bacterium-derived c-di-GMP as well as host-derived cGAMP generated by cGAS in response to microbe- and host-derived cytosolic DNAs. cGAS is a critical cytoplasmic sensor for the detection of both microbial and host DNAs. The cGAS–cGAMP–STING pathway is now recognized as a major intracellular dsDNA sensing pathway. DNA-PK, Ku70 and extrachromosomal histone H2B are also reported to function as cytosolic DNA sensors. As for Ku70, only type III interferon is induced. LRRFIP1 functions possibly as a cytosolic nucleic acid sensor that dually detects both RNA and DNA. HMGBs also bind to both double-stranded and single-stranded immunogenic RNAs and function as universal sensors for nucleic acid-mediated innate immune responses during viral infection.

Automatic matches of the figure's words to Homo sapiens gene names (unchecked): DHX36, NOD2, DDX21, DDX41, DHX9, DDX1, CGAS, MAVS, MYD88, TBK1
